# Laurocapram (USAN/INN)
KEGG drug D04678

Properties
Formula: C18H35NO
Exact mass: 281.2719
Mol weight: 281.48

Efficacy
Pharmaceutic aid (excipient)

Cross-references
CAS: 59227-89-3
PubChem: 47206514
ChEBI: 230266
LigandBox: D04678
NIKKAJI: J32.521J
